HIF1A-AS1 (Homo sapiens): relations recorded in Comparative Toxicogenomics Database
Pathway Commons computed the links between genes from records about chemicals. Many just mean that two genes share a chemical or a treatment in the cited papers.

HIF1A-AS1 controls expression of HIF1A [PMID 33656867].
HIF1A-AS1 is affected by S-(1,2-dichlorovinyl)-L-cysteine [PMID 35811015]; gold molecular entity [PMID 34973136]; lipopolysaccharide [PMID 35811015]; ozone [PMID 33656867].